putrescine biosynthesis III (PWY-46)

Organism: Pseudomonas aeruginosa PAO1
Source: PAMDB

Proteins
Ornithine decarboxylase, constitutive (speC, PA4519)

Metabolites
Hydrogen ion; Carbon dioxide; putrescine; L-ornithine